Latent infection - Other responses of Mtb to phagocytosis

Organism: Homo sapiens
Source: Reactome R-HSA-1222499; GO: response to host immune response (GO:0052572)

Mtb encounters a vastly changed environment, soon after it gets internalized by macrophages. The compartment it resides in, the phagosome, is acidified and devoid of important metal ions. It is flooded with reactive oxygen and nitrogen species. And steps will be soon taken by the macrophage to "mature" the phagosome with all kinds of lysosomal digestive enzymes. However, unlike most other bacteria species Mtb. has evolved solutions to each of these threats and, after making sure these are installed, it soon will enter a dormant state (de Chastellier, 2009; Flannagan et al, 2009). A combination of the host defense and the response of the infecting bacillus (active and passive) ensure suppression of bacterial metabolic activity and replication, resulting in a non-replicating state (Russell 2011, Russell et al. 2010).
References, PMID: 19369951, 21349098, 20466922, 19261352

Parent pathway: Infection with Mycobacterium tuberculosis
Sub-pathways:
- Mtb iron assimilation by chelation
- Cell redox homeostasis
- Tolerance by Mtb to nitric oxide produced by macrophages
- Tolerance of reactive oxygen produced by macrophages

Genes (sub-pathways included) (1): LTF
Mycobacterium tuberculosis H37Rv genes: Rv2895c, ahpC, ahpD, ahpE, bfr, bfrB, dlaT, fgd1, glbN, irtA, irtB, katG, lpdC, mscR, msrA, oppA, oppB, oppC, oppD, secA1, secA2, secD, secE, secF, secG, secY, sodB, sodC, tpx, trxA, trxB
Mycobacterium tuberculosis CDC1551 genes: MT2748, ggt-1, trx-2